OptFlux repository model iJK849: C4
Organism: an organism that the file does not name
3 reactions.

reaction | equation | compartment | EC | gene rule | PMID
phosphoenolpyruvate carboxylase | H2O + pep + hco3 → Phosphate + oxaloacet | cytosol | - | - | -
aspartate aminotransferase, cytosolic | oxaloacet + glu ⇌ asp + oxoglut | cytosol | - | - | -
aspartate aminotransferase, mitochondrial | asp + oxoglut ⇌ oxaloacet + glu | mitochondrion | - | - | -